# CopR regulon

Organism: Lactococcus lactis subsp. cremoris SK11
Source: RegPrecise 3
Regulator type: Transcription factor
Regulation mode: repressor
Size: 10 genes in 6 operons
Method: comparative genomics reconstruction; positions are relative to the first gene's start codon

Regulated operons:
Operon copB
  Site: AGGTTTACAATCGTAAACTT at -65 (score 5.6)
  copB (LACR_0920): Copper-translocating P-type ATPase (EC 3.6.3.4)
Operon copA
  Site: AAGTTTACAATTGTAAACTA at -54 (score 6.1)
  copA (LACR_0891): Copper-translocating P-type ATPase (EC 3.6.3.4)
Operon cinD
  Sites: TAGTTTACAAGTGTAAATTT at -72 (score 6.2); AAGATTACAGATGTAAACAA at -45 (score 5.6)
  cinD (LACR_2184): Copper-induced nitroreductase
Operon copR-copZ
  Site: GTGTTTACGCGTGTAAACTT at -53 (score 5)
  copR (LACR_0889): Copper transport transcriptional regulator CopR, CopY family
  copZ (LACR_0890): Copper chaperone
Operon yahC-yahD-yaiA-yaiB
  Site: TCGTTTACAATTGTAAACAT at -45 (score 5.9)
  yahC (LACR_0072): Hypothetical protein
  yahD (LACR_0073): Copper-inducible alpha/beta serine hydrolase
  yaiA (LACR_0074): Glyoxalase family protein
  yaiB (LACR_0075): Hypothetical protein
Operon ydiD
  Site: ATGTTTACATGTGTAAATTT at -106 (score 5.8)
  ydiD (LACR_0427): FMN-dependent NADH-azoreductase

Biological process: Copper homeostasis
Effector: Copper ion, (Cu2+)
Regulator family: CopY
Regulator locus tag: LACR_0889
Regulog: CopR - Streptococcaceae
